# CDS1, phosphatidate cytidylyltransferase (Saccharomyces cerevisiae S288c)

Lipid-related gene in the LIPID MAPS Proteome Database (LMP007216). Gene ID 852317. UniProt P38221.

Synonyms: CDG1
Alternate names: phosphatidate cytidylyltransferase
EC Number: 2.7.7.41
Biophysicochemical Properties: Kinetic parameters: KM=1 mM for CTP {ECO:0000269 PubMed:2822695}; KM=0.5 mM for phosphatidate {ECO:0000269 PubMed:2822695}; Vmax=4700 nmol/min/mg enzyme {ECO:0000269 PubMed:2822695}; pH dependence: Optimum pH is 6.5. {ECO:0000269 PubMed:2822695};
Catalytic Activity: CTP + phosphatidate = diphosphate + CDP- diacylglycerol. {ECO:0000269 PubMed:2822695}.
Cofactor: Name=Mg(2+); Xref=ChEBI:CHEBI:18420; Evidence={ECO:0000269 PubMed:2822695};
Function: Supplies CDP-diacylglycerol, which may play an important role as both a precursor to phosphoinositide biosynthesis in the plasma membrane and as a negative effector of phosphatidylinositol 4-kinase activity, thereby exerting an effect on cell proliferation via a lipid-dependent signal transduction cascade. {ECO:0000269 PubMed:2822695, ECO:0000269 PubMed:8557688}.
Pathway: Phospholipid metabolism; CDP-diacylglycerol biosynthesis; CDP-diacylglycerol from sn-glycerol 3-phosphate: step 3/3.
Similarity: Belongs to the CDS family. {ECO:0000305}.
Subcellular Location: Endoplasmic reticulum membrane; Multi-pass membrane protein. Cytoplasmic vesicle, secretory vesicle. Note=Exclusively present in the ER, and not in mitochondria. Also associated with post-Golgi apparatus secretory vesicles destined for the plasma membrane.
Subunit: Homodimer.
KEGG pathways: Glycerophospholipid metabolism
GO function: phosphatidate cytidylyltransferase activity (IDA)
GO process: CDP-diacylglycerol biosynthetic process (IMP); phosphatidylinositol metabolic process (IMP); phosphatidylserine metabolic process (IMP)
GO component: Golgi to plasma membrane transport vesicle (IDA); endoplasmic reticulum (IDA); integral component of membrane (IEA)
Domains: Phosphatidate cytidylyltransferase; Phosphatidate cytidylyltransferase, eukaryota